Pathway: pentose phosphate pathway
Organism: Clostridium tetani (strain Massachusetts / E88)

Class: Carbohydrate degradation

Sub-pathway: D-glyceraldehyde 3-phosphate and beta-D-fructose 6-phosphate from D-ribose 5-phosphate and D-xylulose 5-phosphate (non-oxidative stage)
Step 2 of 3: Transaldolase, gene tal (CTC_00228), UniProt Q899F3, EC 2.2.1.2
  D-sedoheptulose 7-phosphate + D-glyceraldehyde 3-phosphate = D-erythrose 4-phosphate + beta-D-fructose 6-phosphate [RHEA:17053]
  Location: Cytoplasm
  Function: Transaldolase involved in the non-oxidative phase in the pentose phosphate pathway. Catalyzes the reversible conversion of sedoheptulose-7-phosphate and D-glyceraldehyde 3-phosphate into erythrose-4-phosphate and beta-D-fructose 6-phosphate. Transaldolase is important for the balance of metabolites in the pentose-phosphate pathway.
  Evidence for the pathway: by sequence model
